MNXR136589: aldose 1-epimerase

Reaction: D-xylose = beta-D-xylose
Mass and charge balanced.
Compounds:
- D-xylose (MNXM169454; chebi:53455), C5H10O5, charge 0, SMILES OC1OC[C@@H](O)[C@H](O)[C@H]1O
- beta-D-xylose (MNXM5071; chebi:28161), C5H10O5, charge 0, SMILES O[C@@H]1[C@@H](O)[C@H](O)OC[C@H]1O

The same reaction in each source database:
- ModelSEED rxn11288 (aldose 1-epimerase; rll_456): Xylose = beta-D-Xylose
